(2S)-3-Hydroxy-1,2-propanediyl dibutanoate (Homo sapiens): relations recorded in HumanCyc
These relations were computed from reaction records, so a cited paper may support only one of the underlying steps.

(2S)-3-Hydroxy-1,2-propanediyl dibutanoate is produced from tributyrin.